Reaction: 1 2 Diacylglycerol (yeast specific) (MNXM1012) + Mannose inositol P 2 ceramide ceramide 2 24C (yeast specific) (MNXM19193) = Mannose inositol phosphorylceramide ceramide 2 24C (yeast specific) (MNXM12210) + Phosphatidyl 1D myo inositol (yeast specific) (MNXM2273)
Not balanced or not checked.
Compounds:
- 1 2 Diacylglycerol (yeast specific) (MNXM1012; biggM:12dgr_SC)
- Mannose inositol P 2 ceramide ceramide 2 24C (yeast specific) (MNXM19193; biggM:mip2c224_SC)
- Mannose inositol phosphorylceramide ceramide 2 24C (yeast specific) (MNXM12210; biggM:mipc224_SC)
- Phosphatidyl 1D myo inositol (yeast specific) (MNXM2273; biggM:ptd1ino_SC)

The same reaction in each source database:
- BiGG: 0.01 1 2 Diacylglycerol  yeast specific C3540H6644O500 + 0.01 Mannose  inositol P 2 ceramide  ceramide 2  24C   yeast specific C6000H11500N100O2500P200 = 0.01 Mannose inositol phosphorylceramide  ceramide 2  24C   yeast specific C5400H10500N100O1700P100 + 0.01 Phosphatidyl 1D myo inositol  yeast specific C4140H7644O1300P100

Names: Mannose inositol P 2 ceramide synthase ceramide 2 26C (yeast specific)

Source identifiers: BiGG MIP2CS224_SC
MetaNetX MNXR143221
